# Erbb3
Organism: Rattus norvegicus
Protein name: Receptor tyrosine-protein kinase erbB-3

Ligands in cell-cell communication lists:
- Btc: listed by ConnectomeDB2025; inferred from the human pair; PMID 9312020
- Egf (Pro-epidermal growth factor): listed by ConnectomeDB2025; inferred from the human pair; PMID 12093292
- Hbegf (Proheparin-binding EGF-like growth factor): listed by ConnectomeDB2025; inferred from the human pair; PMID 8626392
- L1cam (Neural cell adhesion molecule L1): listed by ConnectomeDB2025; inferred from the human pair; PMID 22815787
- Nrg1 (Pro-neuregulin-1, membrane-bound isoform): listed by ConnectomeDB2025; inferred from the human pair; PMID 10214951, 10348342, 10995872, 11555649, 22891299, 24036211, 7514177, 7592681, 8702572, 9565587
- Nrg2 (Pro-neuregulin-2, membrane-bound isoform): listed by ConnectomeDB2025; PMID 9168114, 9168115
- Nrg3: listed by ConnectomeDB2025; inferred from the human pair; PMID 9772300
- Pla2g2a (Phospholipase A2, membrane associated): listed by ConnectomeDB2025; inferred from the human pair; PMID 28440478
- S100a4 (Protein S100-A4): listed by ConnectomeDB2025; inferred from the human pair; PMID 30083275